PHOSPHOLIPASE_D
Arabidopsis thaliana, PlantGSEA

Phospholipase D

Collection: other

Genes (12):
- PLDGAMMA3 (phospholipase D gamma 3)
- PLDDELTA (phospholipase D delta)
- PLDGAMMA2 (phospholipase D gamma 2)
- PLDALPHA1 (phospholipase D alpha 1)
- PLDALPHA3 (phospholipase D alpha 3)
- PLDALPHA2 (phospholipase D alpha 2)
- PLDBETA2 (phospholipase D beta 2)
- PLDP1 (phospholipase D P1)
- PLDEPSILON (phospholipase D alpha 4)
- PLDBETA1 (phospholipase D beta 1)
- PLDGAMMA1 (phospholipase D gamma 1)
- PLDP2 (phospholipase D P2)
